Prdm5 (MGI:MGI:1918029)
Organism: Mus musculus
Type: Gene Ontology causal activity model

Annotated activities:
- Prdm5 acts causally upstream of or within cellular response to leukemia inhibitory factor [expression pattern: PMID 20439489]